Tnr: innate immunity interactions
Curated in InnateDB. Organism: Mus musculus.

Lgals3 interacts with Tnr (physical association). solid phase assay, PMID 7539053
Mag interacts with Tnr (physical association). solid phase assay, brain, PMID 10220110